Candidate Homo sapiens genes, from OCR of the figure and alias matching: DBNL, YWHAZ, RPL30, NSMAF, SMARCE1, CARD11, TEK, TRAF4

Caption: 100 frequent associations obtained after p value cut off in MCL with CDCOCA. Pathway associations for presumptive target genes from the 100 most frequent associations in MCL. TNF-alpha signaling genes (red triangles) and T-cell receptor signaling pathway genes (blue triangles) present in these genetic locations are shown. Gains are represented with prefix "g" and green color circles whereas losses with prefix "l" and orange circles.
Paper: CDCOCA: A statistical method to define complexity dependence of co-occuring chromosomal aberrations. Nitin Kumar, et al. BMC Med Genomics. 2011;4:21-21. PMC3061884, F9
Pathway figure: 100 frequent associations obtained after p value cut off in MCL with CDCOCA
